Left side:
- 1-octadecanoylglycerone 3-phosphate [1-stearoylglycerone 3-phosphate(2−)]: CHEBI:83203; formula C21H39O7P, charge -2; SMILES CCCCCCCCCCCCCCCCCC(=O)OCC(=O)COP(=O)([O-])[O-]
- hexadecan-1-ol: CHEBI:16125; formula C16H34O, charge 0; SMILES CCCCCCCCCCCCCCCCO
Right side:
- 1-O-hexadecylglycerone 3-phosphate [1-palmitylglycerone 3-phosphate(2−)]: CHEBI:77429; formula C19H37O6P, charge -2; SMILES CCCCCCCCCCCCCCCCOCC(=O)COP(=O)([O-])[O-]
- octadecanoate: CHEBI:25629; formula C18H35O2, charge -1; SMILES CCCCCCCCCCCCCCCCCC(=O)[O-]
- H(+) [hydron]: CHEBI:15378; formula H, charge 1; SMILES [H+]
Reaction SMILES (left to right): CCCCCCCCCCCCCCCCCC(=O)OCC(=O)COP(=O)([O-])[O-].CCCCCCCCCCCCCCCCO>>CCCCCCCCCCCCCCCCOCC(=O)COP(=O)([O-])[O-].CCCCCCCCCCCCCCCCCC(=O)[O-].[H+]
Status: approved, chemically balanced.

Literature: PMID:7030211

These participants make up RHEA:40711: 1-octadecanoylglycerone 3-phosphate + hexadecan-1-ol = 1-O-hexadecylglycerone 3-phosphate + octadecanoate + H(+)
